MAP2K3 (mitogen-activated protein kinase kinase 3)
Homo sapiens, CollecTRI2

Regulator class: candidate transcription cofactor
Content: signed links from curated resources and from text mining of abstracts (ExTRI2); counts in brackets are statements of an increase or a decrease

Activated targets (73):
- ABCB1 (ATP binding cassette subfamily B member 1): ExTRI2; PMID 27422607
- AKT1 (AKT serine/threonine kinase 1): ExTRI2; PMID 15381256, 11042204
- ATF2 (activating transcription factor 2): ExTRI2; PMID 10823586
- BGLAP (bone gamma-carboxyglutamate protein): ExTRI2; PMID 11344048
- BGN (biglycan): ExTRI2; PMID 12538652
- BIRC3 (baculoviral IAP repeat containing 3): ExTRI2; PMID 15078890
- CCL2 (C-C motif chemokine ligand 2): ExTRI2; PMID 19066844
- CDKN1A (cyclin dependent kinase inhibitor 1A): ExTRI2 (2 up, 0 down); PMID 24233520, 24599959
- CDKN1B (cyclin dependent kinase inhibitor 1B): ExTRI2; PMID 24233520
- CDKN2A (cyclin dependent kinase inhibitor 2A): ExTRI2; PMID 26573508
- CDKN2B (cyclin dependent kinase inhibitor 2B): ExTRI2; PMID 26573508
- CTSK (cathepsin K): ExTRI2; PMID 24400116
- CXCL10 (C-X-C motif chemokine ligand 10): ExTRI2; PMID 16635481
- CXCL8 (C-X-C motif chemokine ligand 8): ExTRI2 (4 up, 1 down); PMID 10772660, 15778394, 34985993, 18277946, 18824136
- CYP2E1 (cytochrome P450 family 2 subfamily E member 1): ExTRI2 (2 up, 0 down); PMID 14670949
- DCTN6 (dynactin subunit 6): ExTRI2; PMID 24233520
- DDIT3 (DNA damage inducible transcript 3): ExTRI2 (2 up, 0 down); PMID 32466437, 26253462, 28674080
- DYRK1B (dual specificity tyrosine phosphorylation regulated kinase 1B): ExTRI2 (6 up, 0 down); PMID 16257974, 17583556, 11980910
- EGFR (epidermal growth factor receptor): ExTRI2; PMID 15797859
- ENG (endoglin): ExTRI2 (2 up, 0 down); PMID 12947156
- F3 (coagulation factor III, tissue factor): ExTRI2; PMID 15968404
- FASLG (Fas ligand): ExTRI2; PMID 12637505
- FN1 (fibronectin 1): ExTRI2; PMID 12374793
- FOS (Fos proto-oncogene, AP-1 transcription factor subunit): ExTRI2; PMID 17052691, 35614983
- HAP1 (huntingtin associated protein 1): ExTRI2; PMID 23825110
- HNF1A (HNF1 homeobox A): ExTRI2 (3 up, 0 down); PMID 11980910
- IL10 (interleukin 10): ExTRI2 (3 up, 0 down); PMID 24855454
- IL12B (interleukin 12B): ExTRI2; PMID 10202148
- IL1B (interleukin 1 beta): ExTRI2; PMID 16567640
- IL2 (interleukin 2): ExTRI2; PMID 35614983
- IL4 (interleukin 4): ExTRI2 (3 up, 0 down); PMID 21841136
- IL6 (interleukin 6): ExTRI2 (5 up, 1 down); PMID 32466437, 15778394, 24453276, 16567640, 22488549, 15826936
- IRF3 (interferon regulatory factor 3): ExTRI2; PMID 28411188
- IRF9 (interferon regulatory factor 9): ExTRI2; PMID 15644321
- ISG15 (ISG15 ubiquitin like modifier): ExTRI2; PMID 15644321
- IVL (involucrin): ExTRI2 (5 up, 0 down); PMID 11698415, 9733728, 16404707, 16982614, 15044435
- JUN (Jun proto-oncogene, AP-1 transcription factor subunit): ExTRI2; PMID 24453276
- LGALS3 (galectin 3): ExTRI2; PMID 12788225
- MAOB (monoamine oxidase B): ExTRI2; PMID 11956220
- MAP3K1 (mitogen-activated protein kinase kinase kinase 1): ExTRI2; PMID 9733728
- MAP3K5 (mitogen-activated protein kinase kinase kinase 5): ExTRI2; PMID 18948261
- MAPK11 (mitogen-activated protein kinase 11): ExTRI2 (3 up, 0 down); PMID 20004242, 35971771
- MAPK12 (mitogen-activated protein kinase 12): ExTRI2 (3 up, 0 down); PMID 20004242, 11836244, 35971771
- MAPK13 (mitogen-activated protein kinase 13): ExTRI2 (4 up, 0 down); PMID 9295308, 9374491, 31881903, 20004242
- MAPK14 (mitogen-activated protein kinase 14): ExTRI2 (52 up, 2 down); PMID 28283579, 32466437, 21953132, 16875982, 12374793, 12944900, 15642743, 28249877 and 48 more
- MAPK8 (mitogen-activated protein kinase 8): ExTRI2 (2 up, 0 down); PMID 12697659, 25697779
- MAPK9 (mitogen-activated protein kinase 9): ExTRI2; PMID 12782417
- MAPKAPK2 (MAPK activated protein kinase 2): ExTRI2 (3 up, 0 down); PMID 17255097, 19561096, 15644321
- MAPKAPK3 (MAPK activated protein kinase 3): ExTRI2; PMID 15644321
- MCL1 (MCL1 apoptosis regulator, BCL2 family member): ExTRI2; PMID 20168333
- MMP1 (matrix metallopeptidase 1): ExTRI2 (4 up, 1 down); PMID 14730602, 11259586, 10912795
- MMP2 (matrix metallopeptidase 2): ExTRI2 (2 up, 0 down); PMID 26756739
- MMP9 (matrix metallopeptidase 9): ExTRI2 (2 up, 1 down); PMID 15180997, 24400116, 32843639
- MYC (MYC proto-oncogene, bHLH transcription factor): ExTRI2 (3 up, 0 down); PMID 34333394, 28628118
- NFAT5 (nuclear factor of activated T cells 5): ExTRI2 (2 up, 0 down); PMID 21712438
- NFATC1 (nuclear factor of activated T cells 1): ExTRI2 (2 up, 0 down); PMID 24400116, 17052691
- NPPA (natriuretic peptide A): ExTRI2; PMID 15466416
- NPPB (natriuretic peptide B): ExTRI2; PMID 21354263
- OSCAR (osteoclast associated Ig-like receptor): ExTRI2; PMID 24400116
- PCK2 (phosphoenolpyruvate carboxykinase 2, mitochondrial): ExTRI2 (2 up, 0 down); PMID 16319064
- PDK1 (pyruvate dehydrogenase kinase 1): ExTRI2; PMID 15968404
- PLAU (plasminogen activator, urokinase): ExTRI2 (2 up, 0 down); PMID 12377770
- PTGS2 (prostaglandin-endoperoxide synthase 2): ExTRI2 (2 up, 0 down); PMID 19531467, 11085935
- PTK2B (protein tyrosine kinase 2 beta): ExTRI2; PMID 15968404
- SERPINE1 (serpin family E member 1): ExTRI2 (5 up, 0 down); PMID 21945446, 17723219, 12669121, 12374793
- SGK1 (serum/glucocorticoid regulated kinase 1): ExTRI2; PMID 10842172
- SLC8A1 (solute carrier family 8 member A1): ExTRI2; PMID 15850567
- STAT5A (signal transducer and activator of transcription 5A): ExTRI2; PMID 10586114
- TNF (tumor necrosis factor): ExTRI2 (4 up, 0 down); PMID 10079106, 15826936, 35442672, 26149640
- TP53 (tumor protein p53): ExTRI2; PMID 24599959
- UCP1 (uncoupling protein 1): ExTRI2; PMID 15964803
- VIM (vimentin): ExTRI2; PMID 15797859
- ZFP36 (ZFP36 zinc finger CCCH-type): ExTRI2 (2 up, 0 down); PMID 34985993

Repressed targets (10):
- ABCC2 (ATP binding cassette subfamily C member 2): ExTRI2; PMID 27012769
- BMI1 (BMI1 proto-oncogene, polycomb ring finger): ExTRI2; PMID 26573508
- CCND1 (cyclin D1): ExTRI2 (1 up, 1 down); PMID 8702807, 14656993, 27181679
- ICAM1 (intercellular adhesion molecule 1): ExTRI2 (1 up, 1 down); PMID 23275604
- MAP2K6 (mitogen-activated protein kinase kinase 6): ExTRI2 (1 up, 1 down); PMID 22164285, 27012769
- MMP12 (matrix metallopeptidase 12): ExTRI2 (1 up, 1 down); PMID 33958583
- MMP13 (matrix metallopeptidase 13): ExTRI2; PMID 16046111
- RUNX2 (RUNX family transcription factor 2): ExTRI2; PMID 24743742
- STAT3 (signal transducer and activator of transcription 3): ExTRI2; PMID 33660414
- VEGFA (vascular endothelial growth factor A): ExTRI2; PMID 15143069

Targets with no sign in the literature, given a positive sign by the database's default rules (12):
- AATF (apoptosis antagonizing transcription factor): ExTRI2; PMID 35614983
- ATF6 (activating transcription factor 6): ExTRI2; PMID 25135476
- CDK1 (cyclin dependent kinase 1): ExTRI2; PMID 20023695
- CEBPA (CCAAT enhancer binding protein alpha): ExTRI2; PMID 19544470
- CSTA (cystatin A): ExTRI2; PMID 11451947
- DLG1 (discs large MAGUK scaffold protein 1): ExTRI2; PMID 20004242
- FOXM1 (forkhead box M1): ExTRI2; PMID 20023695
- HSPB1 (heat shock protein family B (small) member 1): ExTRI2; PMID 16380078
- JUNB (JunB proto-oncogene, AP-1 transcription factor subunit): ExTRI2; PMID 35614983
- KCNH8 (potassium voltage-gated channel subfamily H member 8): ExTRI2; PMID 35614983
- PLK1 (polo like kinase 1): ExTRI2; PMID 20023695
- YAP1 (Yes1 associated transcriptional regulator): ExTRI2; PMID 32747557
